# hypothetical protein (PA4788)

Organism: Pseudomonas aeruginosa PAO1
Location: Unknown
General function: fatty acid biosynthetic process, oxidation-reduction process
Specific function: fatty acid synthase activity